MNXR198436: reaction in the MetaNetX namespace

Reaction: Pelargonidin + H(+) + H2O = (4S)-2,3-dehydroleucopelargonidin
Mass and charge balanced.

The same reaction in each source database:
- ModelSEED rxn42324: H+ + (4S)-2,3-dehydroleucopelargonidin = H2O + Pelargonidin
